Organism: Homo sapiens

Regulation collected from pathway and interaction resources:
SNAI1 (Zinc finger protein SNAI1) represses transcription of [this gene product] [TransmiR; PMID 23019226, 24859886, 24959930]
HIF1A (Hypoxia-inducible factor 1-alpha) induces transcription of [this gene product] [TransmiR; PMID 26324126]
ZEB1 (Zinc finger E-box-binding homeobox 1) represses transcription of [this gene product] [TransmiR; PMID 22908280]
ZEB2 (Zinc finger E-box-binding homeobox 2) represses transcription of [this gene product] [TransmiR; PMID 22908280]

Target: hsa-miR-128a
Identifier: MIMAT0000424